Complex: Heterotrimeric G protein complex (GNAS-L, GNB5, GNGT1)
Species: Homo sapiens
Database: CORUM
Description: GNAS is alternatively spliced, the variant in this complex is GNAS-L.
Synonyms: GNAS-L-GNB1-GNGT1 complex; G protein alpha-beta-gamma trimer; G-protein alpha(s)-L-beta5-gamma1 complex
Functions: heterotrimeric G-protein complex; signal transduction; regulation of G protein-coupled receptor signaling pathway
Cell line: Sf9 cells
Purification: coimmunoprecipitation
Reference: PMID 25733868

Subunits (3):
- GNAS (GNAS complex locus): Guanine nucleotide-binding protein G(s) subunit alpha isoforms short
- GNB5 (G protein subunit beta 5): Guanine nucleotide-binding protein subunit beta-5
- GNGT1 (G protein subunit gamma transducin 1): Guanine nucleotide-binding protein G(T) subunit gamma-T1
